Regulon: ECM22 regulon
Organism: Saccharomyces cerevisiae S288c
Source: YEASTRACT+
Targets: 817 genes: 254 with DNA binding evidence, 597 with expression evidence, 34 with both
Sign: positive means that the factor raises the gene's expression
Systematic name: YLR228C
Product: Ecm22p

EMSA (direct evidence; Vik 2001, PMID 11533229). Strain W303-1a. Condition: In vitro; interaction between DNA probes containing sequences from the ERG2 promoter and a truncated Upc2p(1-395) protein. Genes bound (1):
ERG2

Chip-on-chip (direct evidence; Lee 2002, PMID 12399584). Strain S288c. Condition: YPD medium; mid-log phase. Genes bound (1):
RGD1

ChIP (direct evidence; PMID 37099808). Strain 288c. Condition: YNB medium. Genes bound (2):
DUR12, TAT1

Chip-on-chip (direct evidence; Workman 2006, PMID 16709784). Strain S288c. Genes bound (139):
FES1, IFA38, CHA1, FEN2, TRX3, MRP10, REG1, RAD28, MIX14, YDR061W, PPH3, PEP7, MRPS28, DXO1, CTS2, VPS74, FRQ1, SHE9, RPB7, MRP20, NPP2, EDC3, VAB2, YEA4, TMA20,
PRP22, ERG28, TPA1, MOT2, RNR1, SSA4, GLC7, ACT1, CAF16, YFH7, MRM2, RPL1B, PCL10, CDC20, SRM1, DUO1, YBP2, PKP2, PDR1, ERG4, SPR3, HIP1, OSH7, NAM8, LIN1,
REC104, CTR2, CSS1, REV7, YIL089W, NEO1, AGE2, YIL014C-A, MNT3, RPA34, PET130, SUI2, GRR1, AIM25, RSM26, ABM1, FRE2, COS9, MRP49, BUD2, PSG1, NFU1, PTM1, EMC6, POM34,
PSR2, RPL15A, YLR030W, SPT8, ERG3, PER33, HRT3, NEJ1, YLR287C, RPS22B, COX8, URA4, HMG2, SST2, RPL36A, TRM732, RRN9, DDI2, CAF40, YGP1, YNL146W, AVT4, MKS1, SPO1, VPS27,
SMC5, CMR2, ARF3, TRS33, TIM18, MUM3, SPS4, SFG1, THI6, LEA1, IPL1, RKM1, SVS1, PET20, PPT2, PXA1, TFB2, YPL071C, MUK1, NVJ2, YTH1, RPN7, THI22, LOA1, TAZ1,
BSP1, OPT2, YPR196W, SAW1, DFP2, YAR064W, ATG8, ECM15, IST2, RFC5, BNA3, HSK3, AMK1, YJL047C-A

ChIP-exo (direct evidence; Rossi 2021, PMID 33692541). Strain BY4741. Condition: YPD medium, 25.C. Genes bound (119):
TEF2, PGK1, YCR025C, SSB1, GAL3, SNQ2, ENA5, ENA2, PDR15, API2, SNA2, GLY1, IES6, ANP1, UTR5, HYP2, MIT1, TIR1, ARB1, PHM8, RPS8B, LSM5, YER158C, RPL1B, RPL28,
PDR1, ERG4, PMA1, BRP1, CAX4, ERG25, ATF2, TDH3, YGR210C, ZPR1, SCW4, RPL8A, ERG11, ENO2, CTR2, CSS1, RHO3, RGI2, VHR1, RPS14B, HSP150, DAS1, SET4, PAM16, YJL027C,
TDH2, EFM3, MNN4, PTK1, YKL097C, CWP2, FBA1, YKR041W, UTH1, TPO1, ISA1, SSA2, PUF3, YEH1, ADE16, RPL15A, PDC1, ERG3, CCW12, YLR156W, YLR159W, RSO55, ILV5, BER1, INA1,
PHO84, HMG1, MIN4, YAP1, PLB2, YMR007W, BUD22, AAC1, NAT4, MOT3, RAD14, ERG2, RPL42A, CBK1, CYB5, RPL9B, SUN4, RPL18A, MHF1, ADH1, RPL3, ATG40, PDR5, DFR1, ENV9,
SRL1, RPL1A, RPS6A, RPS9A, TEF1, CDC19, SSA1, EFB1, RPS8A, YBL029C-A, PRY1, PRY3, YCR024C-B, YDR524C-B, YGR035W-A, YLR156C-A, SPO24, YLR159C-A, YLR412C-A

lacZ - wt vs TF mutant (indirect evidence; Vik 2001, PMID 11533229). Strain W303-1a. Condition: Cells grown in minimal medium (16 h) with 40 microg/mL lovastatin. Genes positively regulated (1):
ERG3

lacZ - wt vs TF mutant (indirect evidence; Vik 2001, PMID 11533229). Strain W303-1a. Condition: Cells grown in minimal medium (16 h) with or without 40 microg/mL lovastatin. Genes positively regulated (2):
ERG3, ERG2

Northern blot - wt vs TF mutant (indirect evidence; Vik 2001, PMID 11533229). Strain W303-1a. Condition: Cells grown in minimal medium (16 h) with or without 40 microg/mL lovastatin. Genes positively regulated (1):
ERG2

Northern blot - wt vs TF mutant (indirect evidence; Akache 2002, PMID 11943786). Strain S288c. Condition: Exponential-phase cells cultivated in SC medium. Genes positively regulated (2):
PDR16, PDR5

lacZ - wt vs TF mutant (indirect evidence; Davies 2005, PMID 16055745). Strain JRY7180. Condition: Complete synthetic medium (CSM; 0.67%Difco yeast nitrogen base without amino acids, complete supplemental mixture minus appropriate amino acids) containing 2% glucose; mid-log phase. Genes positively regulated (3):
UPC2, ERG3, ERG2

RT-PCR - wt vs TF mutant (indirect evidence; Davies 2006, PMID 16783004). Strain W303. Condition: Cells were grown aerobically in complete synthetic medium containing 2% glucose with ketoconazole. Genes positively regulated (9):
TIR1, COX5B, ANB1, DAN1, DAN4, ERG3, ERG2, IDI1, ERG10

RT-PCR - wt vs TF mutant (indirect evidence; Davies 2006, PMID 16783004). Strain W303. Condition: Cells were grown in complete synthetic medium containing 2% glucose in tightly capped 50 ml flasks without shaking at 30. (hypoxic conditions). Genes positively regulated (6):
TIR1, ANB1, DAN1, DAN4, PAU23, IDI1

RT-PCR - wt vs TF mutant (indirect evidence; Davies 2006, PMID 16783004). Strain W303. Condition: Cells were grown in complete synthetic medium containing 2% glucose in tightly capped 50 ml flasks without shaking at 30. (hypoxic conditions) with hemin. Genes positively regulated (9):
TIR1, ANB1, DAN1, DAN4, PAU23, ERG3, ERG2, IDI1, ERG10

RT-qPCR (WT vs TF mutant) (indirect evidence; Davies 2006, PMID 16783004). Strain W303. Condition: Cells were grown in complete synthetic medium containing 2% glucose in tightly capped 50 ml flasks without shaking at 30. (hypoxic conditions). Genes negatively regulated (3):
TIR1, DAN1, PAU23

RT-qPCR (WT vs TF mutant) (indirect evidence; Davies 2006, PMID 16783004). Strain W303. Condition: Cells were grown in complete synthetic medium containing 2% glucose in tightly capped 50 ml flasks without shaking at 30. (hypoxic conditions) with hemin. Genes negatively regulated (5):
TIR1, ANB1, DAN1, PAU23, IDI1

RT-PCR - wt vs TF mutant (indirect evidence; Davies 2006, PMID 16783004). Strain W303. Condition: Cells were grown in complete synthetic medium containing 2% glucose in tightly capped 50 ml flasks without shaking at 30. (hypoxic conditions). Genes negatively regulated (3):
COX5B, ERG3, ERG10

RT-PCR - wt vs TF mutant (indirect evidence; Davies 2006, PMID 16783004). Strain W303. Condition: Cells were grown aerobically in complete synthetic medium containing 2% glucose with ketoconazole. Genes negatively regulated (1):
PAU23

RT-qPCR (WT vs TF mutant) (indirect evidence; Davies 2006, PMID 16783004). Strain W303. Condition: Cells were grown in complete synthetic medium containing 2% glucose in tightly capped 50 ml flasks without shaking at 30. (hypoxic conditions). Genes positively regulated (1):
ERG3

Northern blot - wt vs TF mutant (indirect evidence; Castro-Prego 2009, PMID 19807692). Strain S288c. Condition: YPD medium; mid-log phase. Genes positively regulated (1):
IXR1

Northern blot - wt vs TF mutant (indirect evidence; Castro-Prego 2009, PMID 19807692). Strain S288c. Condition: Hypoxia. Genes negatively regulated (1):
ROX1

Microarray analysis - wt vs TF mutant (indirect evidence; Reimand 2010, PMID 20385592). Strain S288c. Condition: YPD medium; mid-log phase. Genes positively regulated (1):
YML101C-A

Microarray analysis - wt vs TF mutant (indirect evidence; Reimand 2010, PMID 20385592). Strain S288c. Condition: YPD medium; mid-log phase. Genes negatively regulated (1):
YAL056C-A

Northern blot - wt vs TF mutant (indirect evidence; Gallo-Ebert 2013, PMID 24163365). Strain S288c. Condition: Cells were grown to exponential phase at 30 .C in synthetic medium. Cells with pRS-ERG25 plasmid that contained (  ) or lacked (  ) all three SRE/AR1 c elements. Genes positively regulated (1):
ERG25

Northern blot - wt vs TF mutant (indirect evidence; Gallo-Ebert 2013, PMID 24163365). Strain S288c. Condition: Cells were grown to exponential phase at 30 .C in synthetic medium. Cells with pRS-ERG3 plasmid that contained (  ) or lacked (  ) all three SRE/AR1 c elements. Genes positively regulated (1):
ERG3

lacZ - wt vs TF mutant (indirect evidence; Woods 2016, PMID 26448198). Strain S288c. Condition: ECM22 overexpression plasmid (Yep367 carrying pECM22), medium with 2% galactose and 3% raffinoseinstead of glucose. Genes positively regulated (3):
DST1, FHN1, NPR1

lacZ - wt vs TF mutant (indirect evidence; Woods 2016, PMID 26448198). Strain S288c. Condition: Medium with 2% galactose. Genes positively regulated (3):
ERG11, NCP1, ERG3

lacZ - wt vs TF mutant (indirect evidence; Woods 2016, PMID 26448198). Strain S288c. Condition: Medium with 2% galactose and 3% raffinoseinstead of glucose. Genes positively regulated (1):
FLO11

lacZ - wt vs TF mutant (indirect evidence; Höfken 2017, PMID 28986257). Strain THY612. Condition: wt and DELTAecm22DELTAupc2 cells carrying a PRM1-lacZ plasmid were grown in synthetic complete (SC) medium. Genes positively regulated (1):
PRM1

lacZ - wt vs TF mutant (indirect evidence; Höfken 2017, PMID 28986257). Strain THY612. Condition: wt and DELTAecm22DELTAupc2 cells carrying a PRM1-lacZ plasmid were incubated with 10 mg/ml alpha-factor for 150 min to test response to pheromone. Genes positively regulated (1):
PRM1

lacZ - wt vs TF mutant (indirect evidence; Höfken 2017, PMID 28986257). Strain THY612. Condition: wt and DELTAecm22DELTAupc2 cells carrying a PRM4-lacZ plasmid were grown in synthetic complete (SC) medium. Genes positively regulated (1):
PRM4

lacZ - wt vs TF mutant (indirect evidence; Höfken 2017, PMID 28986257). Strain THY612. Condition: wt and DELTAecm22DELTAupc2 cells carrying a PRM4-lacZ plasmid were incubated with 10 mg/ml alpha-factor for 150 min to test response to pheromone. Genes positively regulated (1):
PRM4

Western blot - wt vs TF mutant (indirect evidence; Serratore 2018, PMID 29263028). Strain W303. Condition: wt, DELTAecm22 and  DELTAupc2DELTAecm22 cells were grown in SC medium at 30.C, in hypoxia conditions. For immunoprecipitation, 60 microL of Protein-G magnetic Dynabeads were conjugated with 20 microL M2 FLAG antibody and immunoprecipitated with 2 mL of whole cell lysate for 2 hours rotating at 4.C. Genes positively regulated (1):
SET4

RNA-seq - wt vs TF mutant (indirect evidence; Wang 2018, PMID 30098030). Strain YS58. Condition: wt and ECM22 overexpressing strain were grown at 30.C in YPD medium. Genes negatively regulated (3):
ERG28, ERG4, ERG9

RNA-seq - wt vs TF mutant (indirect evidence; Wang 2018, PMID 30098030). Strain YS58. Condition: wt and ECM22 overexpressing strain were grown at 30.C in YPD medium. Genes positively regulated (15):
ERG26, ERG25, ERG1, ERG11, ERG7, ERG20, ERG3, ERG27, ERG6, ERG5, ERG2, ERG12, ERG8, ERG24, ERG10

RT-PCR - wt vs TF mutant (indirect evidence; Jordá 2021, PMID 34829190). Strain BY4741. Condition: SC medium with  100 microM BPS for 9 h (Iron Deficiency). Genes positively regulated (3):
FTR1, ARN2, FET3

BETA-galactosidase assay (indirect evidence; Jordá 2021, PMID 34829190). Strain BY4741. Condition: SC-Ura medium with  100 microM BPS for 6 h (Iron Deficiency). Genes positively regulated (1):
FET3

Microarray analysis - wt vs TF overexpression (indirect evidence; Chua 2006, PMID 16880382). Condition: Cells grown in selective medium supplemented with 2% raffinose before induction with 2% galactose for 3 h. Genes positively regulated (231):
PAU8, PHO3, RAD16, ADH5, ARA1, ICS2, YPC1, HPC2, YBR242W, ENP1, RIF1, MAL32, SRO9, SYP1, RSC6, EMA35, PAU3, GLE1, RDI1, YDL129W, YDL124W, TMA17, YDL038C, BSC1, TRP1,
NRG1, HEM13, BAP3, MTQ2, STB3, SND1, MET32, CTA1, TRS120, APT2, TSA2, PHO8, SAM2, EUG1, SPS2, APA2, CAB1, YDR541C, PAU10, SIT1, SOM1, PAU2, URA3, MIG3, EDC2,
SAH1, ERG28, MEI4, SPO73, GPP2, LDM1, MET6, SSA4, PMD1, SPI1, OXA1, GYP8, PAU5, HSP12, YFL012W, DCV1, QCR6, PAU11, HOS2, ROK1, SUT1, ARI1, HUL5, GPG1, TOS8,
TIF4632, RIM8, HEM2, ERG26, SCM4, ERG25, ROM1, FHN1, ERG1, ATF2, OKP1, RNR4, YHB1, SOL4, YOR1, MAL12, PAU13, NEL1, MSC7, YHR078W, NAM8, MSR1, YCK1, OYE2, ERG9,
YHR210C, PAU14, SUC2, GUT2, TIR3, PAU15, PAU1, SSY5, YJL107C, SET4, MRPL49, RNR2, TPH3, POL32, DAL5, PAU16, TOR2, PIR1, TGL1, YNK1, ELM1, YSR3, PAU18, AQY2, HSP104,
PAU17, SSA2, YEH1, LOT6, PAU23, ERG3, ICT1, ERG27, AHP1, TFS1, ADY4, ECM22, YLR297W, ACO1, GAS2, PAU4, YML131W, ERG13, AIM33, HMG1, ERG6, SUB1, PDL32, MSS11, DDR48,
YMR196W, ERG12, TRI1, CUS1, TDA1, SNO4, PUS4, PCL1, PRM1, YNL234W, IPI3, ALF1, MIC27, NCE103, YNR014W, BIO5, BIO3, PUL3, PAU6, PAU20, IMA2, PFK27, YOL075C, TIR4, AUS1,
HMS1, AKR2, RGS2, MOD5, MNE1, TFB6, SOG2, GDS1, FIT2, HSP33, HUT1, HSP82, FLC1, AFT2, GUP2, OYE3, BEM4, PRM4, VPS30, IDI1, SSE1, GLR1, YPL088W, MUK1, SRL4,
PHO85, SMA1, NCR1, AEP3, GLN1, MCM16, TAH18, ROX1, SUE1, BDH1, PRP45, DRS2, LTE1, SSA1, NUP60, PAU7, YAT1, YAR061W, YAR064W, SRO77, YBL044W, MCM2, ZTA1, YRO2, NRG2,
HSP26, PRY1, IRC18, HCA4, CSH1, LYS21

Microarray analysis - wt vs TF overexpression (indirect evidence; Chua 2006, PMID 16880382). Condition: Cells grown in selective medium supplemented with 2% raffinose before induction with 2% galactose for 3 h. Genes negatively regulated (161):
AMN1, ADY2, ERS1, HXT15, HO, GGC1, CDC36, DUN1, PSA1, MCD1, DAD1, TPI1, CCW22, CSN9, HTB1, HTA1, HXT7, YHP1, GDA1, GTT3, VAC8, CHO1, FIR1, RNR1, COX15,
RMR1, YGL138C, YGK1, AGA2, ALK1, MSB2, MEP1, YGR122W, TDH3, GND2, RAD2, YHR033W, BCD1, CHS7, SPO16, ENO2, RPI1, BAR1, INO1, TDH2, ASH1, LTV1, MRPL31, ECM9, PTR2,
MMP1, NFG1, STU2, YLR046C, MLO50, EMA19, XYL2, RAX2, CCW12, YLR152C, ASP3-1, ASP3-2, ASP3-3, ASP3-4, YLR162W, TUB4, ARV1, PSY3, BDF1, DCK1, ECM7, MDM1, CUE4, HUG1, SPC2,
SUR7, PRP39, MRPL39, AIM34, MMT1, FPY1, RGM1, CLN1, ROT1, GAS3, MRPL44, MLO1, SCS7, RCE1, GAS1, VNX1, TOS6, TRF5, WSC2, ATX1, PDR16, URE2, MGS1, MRX7, SPS18,
SPC98, SUN4, YIP3, HHT2, HHF2, SAM50, LRO1, NRM1, HXT17, ENB1, HXT11, NOP8, NDJ1, ARG1, HTZ1, CSI2, HST3, TOM6, RSB1, SGO1, LPX1, PTC5, RPT5, RIO1, GCY1,
LEO1, ARP8, THI80, SPP2, SRL1, SFG1, MYO2, CLN2, SVS1, OAZ1, SEC8, COG4, YTH1, CLB2, AXL1, NCE102, OPT2, TOD6, HTA2, HTB2, HHF1, HHT1, CDS1, CHS2, ORC2,
TIP1, BAP2, ALG14, SRS2, GWT1, NET1, BNA3, YHC3, TDH1, IRC8, CHM7

Microarray analysis - WT vs TF Deletion (indirect evidence; Reimand 2010, PMID 20385592). Strain BY4741; S288C; R1158. Condition: Standard YPD conditions Dataset ewxtracted from The Longhorn Array Database (LAD). Transcription factor gene deletion. Genes negatively regulated (106):
TDA8, FLO9, PHO5, YBR113W, YBR178W, DTR1, YBR184W, MBA1, MTC4, PHO89, YCL023C, YCR006C, SNF3, LUC7, YDR095C, SPO71, CCT6, UPC2, CTA1, CIA1, YDR269C, NPL3, PKH3, YEL077C, PAU2,
MIG3, SNO3, ZNF1, YFL012W, RMD8, YGL260W, ZRT1, BRR6, YGL217C, DAM1, BIG1, SPS100, PHO12, IMA3, NDC80, TMA108, VHS2, COX5B, SLM1, YIL102C, BMT5, DCG1, VTH2, PFD1, MEF2,
BBC1, YJR037W, RSM26, RCI50, YKL115C, MBR1, OSI1, OAR1, RQT4, DBP7, KAE1, YLL059C, ERG3, PEP3, SHH4, PUS5, YLR296W, SIR3, TRM9, RSF1, RCH1, RIM13, GCV2, TAF7, YNL203C,
YNL143C, LAT1, YNL017C, NOG2, YOL160W, YOL153C, GAS4, AIM39, AHC1, YNG1, YOR072W, AMF1, YAH1, COX10, ISM1, IRC15, MRX21, YPR148C, GDH3, ECM1, DRS2, LDS1, PRM9, YAR047C, PHO11,
SCO2, PRP6, ARG2, YJL043W, MIP6, YCL022C

Microarray analysis - WT vs TF Deletion (indirect evidence; Reimand 2010, PMID 20385592). Strain BY4741; S288C; R1158. Condition: Standard YPD conditions Dataset ewxtracted from The Longhorn Array Database (LAD). Transcription factor gene deletion. Genes positively regulated (89):
YBR089W, GRS1, APD1, APA1, ARP2, RTR2, GRX3, DPB4, CTH1, CDC1, FRQ1, YEL023C, ERG28, ISD11, MET6, UBC6, GDI1, YFL068W, RPL22B, RPL2A, YGL199C, RPL24A, ERG4, THG1, RPL11B,
RPL24B, FOL2, ARG4, DOG1, INM1, CDC12, MAM33, HYR1, UGP1, CAP1, ERG27, YLR101C, RKM5, NMT1, YLR202C, ECM22, NMA1, NIT3, BUL2, YMD8, MIX17, YMR027W, ARP9, ABF2, YMR119W-A,
YMR141C, TIF34, IMP1, RNH1, PPA2, SCS7, PRE5, PAU19, LEM3, RFA2, YNL303W, HCH1, SKO1, RPC31, APP1, YDJ1, CIT1, MRPS12, GRE2, MCH4, WRS1, STI1, CKB2, TMC1, TRE2,
MBF1, BUD7, YOR309C, SCP1, YPL245W, PET20, GLR1, RLM1, ATP4, TIM50, ERG10, SWI1, YBL077W, SEC17
